A drug

## Properties
  Formula: C21H22FN3O5
  Exact mass: 415.1543
  Mol weight: 415.4149

## Efficacy
  Hepatoprotectant, Caspase 1 inhibitor

## Targets
  CASP1

Name of this drug: Nivocasan (USAN)
KEGG drug D09938

## Classification
  Target-based classification of drugs > Enzymes > Hydrolases (EC3) > Cysteine peptidases > CASP1

## Comment
  Apoptosis prevention during cell stress

## Cross-references
  CAS: 908253-63-4
  PubChem: 135626671
  LigandBox: D09938
